MAST4 (microtubule associated serine/threonine kinase family member 4)
Signalling relations curated in SPIKE. Organism: Homo sapiens.

- Upstream: ATM regulates (effect not stated) MAST4 by phosphorylation [Matsuoka 2007, PMID 17525332]
- Interacts with: SMAD1 (Y2H) [PMID 15231748]